A biochemical reaction

[Equation]
L-Adrenaline + H2O + Oxygen <=> 3,4-Dihydroxymandelaldehyde + Methylamine + Hydrogen peroxide

[Compounds]
  H2O (C00001, H2O)
  Oxygen (C00007, O2)
  Hydrogen peroxide (C00027, H2O2)
  Methylamine (C00218, CH5N)
  L-Adrenaline (C00788, C9H13NO3)
  3,4-Dihydroxymandelaldehyde (C05577, C8H8O4)

[Substrate-product pairs]
  Methylamine / L-Adrenaline (RC00807)
  L-Adrenaline / 3,4-Dihydroxymandelaldehyde (RC00808)
  Oxygen / Hydrogen peroxide (RC02755)

[Pathways]
  Tyrosine metabolism (map00350)
  Metabolic pathways (map01100)

This reaction is 4-[(1R)-1-hydroxy-2-(methylamino)ethyl]-1,2-benzenediol:oxygen oxidoreductase(deaminating)(flavin-containing).
KEGG reaction R02919

[Enzymes]
  monoamine oxidase (EC 1.4.3.4)

[Orthologs]
  monoamine oxidase (MAO, aofH, K00274): human MAOA, MAOB

[Cross-references]
  RHEA: 51171
